Organism: Aspergillus homomorphus CBS 101889

Genes, in cluster order
- ahmA (BO97DRAFT_446073; RAL08588.1; 2044 aa, -): nonribosomal peptide synthetase AhmA
- ahmB (BO97DRAFT_428235; RAL08587.1; 439 aa, +): DMATS-type prenyltransferase AhmB
- ahmC (BO97DRAFT_397919; RAL08586.1; 450 aa, +): DMATS-type prenyltransferase AhmC
- ahmD (BO97DRAFT_472955; RAL08585.1; 483 aa, +): FAD-dependent monooxygenase AhmD

References: PMID 38990199

The cluster makes homomorphin E (FunBGCs FBGC00738).